Lysyl oxidase homolog 3B (gene LOXL3B, UniProt B8A4W9, HMDBP13399); also called Lysyl oxidase-like protein 3B

Organism: Danio rerio
EC: 1.4.3.-, 1.4.3.13
Specific function: Protein-lysine 6-oxidase that mediates the oxidation of peptidyl lysine residues to allysine in target proteins (By similarity). Catalyzes the post-translational oxidative deamination of peptidyl lysine residues in precursors of elastin and different types of collagens, a prerequisite in the formation of cross-links between collagens and elastin (By similarity). Can mediate oxidation of lysine residues that are acetylated (By similarity). Also able to catalyze deacetylation of lysine residues (By similarity). Required for maturation of neural crest derived cartilage elements (PubMed:21244857).
Domains: Lysyl_oxidase (PF01186), SRCR; (PF00530)

Associated metabolites:
Elastin

Gene Ontology:
Biological process: somite development; positive regulation of integrin-mediated signaling pathway; negative regulation of T-helper 17 cell lineage commitment; fibronectin fibril organization; peptidyl-lysine oxidation; spinal cord development; embryonic viscerocranium morphogenesis; collagen fibril organization; palate development; lung development; inflammatory response
Cellular component: membrane; nucleus; extracellular space; cytoplasm
Molecular function: protein-lysine 6-oxidase activity; scavenger receptor activity; copper ion binding; fibronectin binding

References:
PMID 23594743, PMID 17543297, PMID 21244857